Complex: KEAP1-NRF2-PGAM5 complex
Species: Homo sapiens
Database: CORUM
Description: The authors describe that PGAM5, by anchoring the Keap1-Nrf2 complex to outer membrane of mitochondria, may facilitate coordination between mitochondrial function and regulation of Nrf2-dependent anti-oxidant gene expression.
Functions: response to reactive oxygen species; mitochondrial outer membrane; regulation of DNA-templated transcription; regulation of RNA biosynthetic process
Drugs: We have not found any information about the effect of DMF on the KEAP1-NRF2-PGAM5 complex.
Cell line: HEK 293T cells, COS-1 cells
Purification: anti bait coimmunoprecipitation
Reference: PMID 18387606

Subunits (3):
- KEAP1 (kelch like ECH associated protein 1): Kelch-like ECH-associated protein 1; 2 copies
- NFE2L2 (NFE2 like bZIP transcription factor 2): Nuclear factor erythroid 2-related factor 2
- PGAM5 (PGAM family member 5, mitochondrial serine/threonine protein phosphatase): Serine/threonine-protein phosphatase PGAM5, mitochondrial
